Regulator: Signal peptidase complex, SEC11C variant
Type: complex
Organism: Homo sapiens
Identifier: SIGNOR-C581
Members: SEC11C, SPCS2, SPCS1, SPCS3

Targets:
- Signal peptidase complex, SEC11C variant (complex) up-regulates Protein_maturation (phenotype) (indirect). PMID 34388369
- Signal peptidase complex, SEC11C variant (complex) up-regulates SEC61 complex (complex). PMID 9585408